bafilomycin A
Danio rerio, Comparative Toxicogenomics Database, MeSH C057620

Effects on cell and tissue processes:
- bafilomycin A inhibits the reaction [Trifluoperazine inhibits the reaction [[PINK1 protein affects the susceptibility to Rotenone] which affects aerobic respiration]], in Embryo, Nonmammalian, Mitochondria (PMID 28366621)
- bafilomycin A inhibits the reaction [Trifluoperazine inhibits the reaction [[PINK1 protein affects the susceptibility to Rotenone] which affects cell proliferation in midbrain]], in Embryo, Nonmammalian, Dopaminergic Neurons (PMID 28366621)
- bafilomycin A inhibits the reaction [Trifluoperazine inhibits the reaction [[[PINK1 protein affects the susceptibility to Rotenone] which affects thigmotaxis] which affects multicellular organismal movement]], in Embryo, Nonmammalian (PMID 28366621)
- bafilomycin A inhibits the reaction [Trifluoperazine inhibits the reaction [[PINK1 protein affects the susceptibility to Rotenone] which affects thigmotaxis]], in Embryo, Nonmammalian (PMID 28366621)
